MIBiG BGC0000863: eicosapentaenoic acid

Organism: Pseudoalteromonas sp. DS-12 (NCBI taxon 375285)
Biosynthetic class: other
Locus: DQ469875.1
Annotation: completeness unknown, quality questionable.

Compounds
- eicosapentaenoic acid: C20H30O2, 302.2246 Da; SMILES CC/C=C\C/C=C\C/C=C\C/C=C\C/C=C\CCCC(=O)O; database ids pubchem:446284

Genes, in cluster order
- pfaA (ABF00127.1): polyunsaturated fatty acid synthase. predicted role: biosynthetic; domain order PKS_KS(Hybrid-KS) - PKS_AT - PP-binding - PP-binding - PP-binding - PP-binding - PP-binding - PKS_KR - PKS_DH2
- pfaB (ABF00128.1): polyunsaturated fatty acid synthase. predicted role: biosynthetic; domain order PKS_KS(Hybrid-KS) - PKS_KS(Trans-AT-KS)
- ABF00129.1: unknown
- pfaD (ABF00130.1): polyunsaturated fatty acid synthase. predicted role: biosynthetic, additional; domain order ACPS

References: PMID 17122401